A microbial biodegradation pathway
Parathion (O,O-diethyl-O-p-nitrophenyl phosphorothioate) is an organophosphate compound and is one of the most toxic insecticides registered with the U.S. Environmental Protection Agency (EPA). On agricultural crops it was used widely as a broad spectrum insecticide, acaricide, fumigant and nematocide. In 1991 parathion became a Restricted Use Pesticide (RUP). Parathion is well tolerated by crops, does not easily leach through soil and may be degraded by soil microorganisms within weeks. Degradation of parathion by sunlight or liver enzymes results in the active compound paraoxon which interferes with the nervous system through cholinesterase inhibition. Extreme toxicity combined with the ease of exposure has resulted in numerous human and non-pest species deaths. The immediate aerobic metabolic breakdown product of parathion, PNP or p-nitrophenol, was listed as a priority pollutant in 1979 by the US EPA.
The main aerobic pathway involves initial hydrolysis of parathion to para-nitrophenol and diethylthiophosphoric acid (middle branch). The oxidation of parathion to paraoxon was observed, but was a minor contribution (right branch). It was not determined whether this reaction was enzyme-mediated or not; it is shown here as being enzyme-mediated, based on the known enzymic oxidation of diethtylthiophosphoric acid to diethylphosphoric acid, though since the oxidation state of the sulfur released is not know, both reactions cannot be balanced. Under anerobic conditions, parathion was reduced to aminoparathion, which is hydrolyzed to p-aminophenol and diethylthiophosphoric acid (left branch) (Munnecke & Hsieh, 1976).
The following is a text-format parathion pathway map. Organisms which can initiate the pathway are given, but other organisms may also carry out later steps. Follow the links for more information on compounds or reactions.
Organisms known to start this pathway: Brevundimonas diminuta MG; Flavobacterium sp.; Flavobacterium sp. ATCC 27551; Nocardia sp. B-1; Nocardia sp. TW2.

Reactions in order from the starting compound:
1. Parathion (CCOP(=S)(OCC)Oc1ccc(cc1)[N+]([O-])=O) + H2O => Diethylthiophosphoric acid (CCOP([O-])(=S)OCC) + p-Nitrophenol (Oc1ccc(cc1)[N+]([O-])=O); catalysed by aryldialkylphosphatase (EC 3.1.8.1); rule bt0102: Aromatic thiophosphate to Hydroxyaromatic derivative + Thiophosphate derivative; reference: Munnecke DM, Hsieh DP. Appl Environ Microbiol (1976) 31(1): 63-9.
2. Parathion (CCOP(=S)(OCC)Oc1ccc(cc1)[N+]([O-])=O) + [O] => Paraoxon (CCOP(=O)(OCC)Oc1ccc(cc1)[N+]([O-])=O) + [S]; catalysed by parathion oxidoreductase (EC 1.14.-.-); rule bt0103: Thiophosphate triester to Phosphate triester; reference: Munnecke DM, Hsieh DP. Appl Environ Microbiol (1976) 31(1): 63-9.
3. Parathion (CCOP(=S)(OCC)Oc1ccc(cc1)[N+]([O-])=O) + 3NAD(P)H + 3H+ => Aminoparathion (CCOP(=S)(OCC)Oc1ccc(N)cc1) + 3NAD(P)+ + 2H2O; catalysed by NAD(P)H nitroreductase (EC 1.7.1.-); rule bt0080: Nitroaromatic to Aminoaromatic; reference: Munnecke DM, Hsieh DP. Appl Environ Microbiol (1976) 31(1): 63-9.
4. Paraoxon (CCOP(=O)(OCC)Oc1ccc(cc1)[N+]([O-])=O) + H2O => p-Nitrophenol (Oc1ccc(cc1)[N+]([O-])=O) + Diethylphosphoric acid (CCOP([O-])(=O)OCC); catalysed by aryldialkylphosphatase (EC 3.1.8.1); rule bt0104: Arylphosphotriester to Phenol derivative + Phosphodiester; reference: Munnecke DM, Hsieh DP. Appl Environ Microbiol (1976) 31(1): 63-9.
5. Aminoparathion (CCOP(=S)(OCC)Oc1ccc(N)cc1) + H2O => p-Aminophenol (Nc1ccc(O)cc1) + Diethylthiophosphoric acid (CCOP([O-])(=S)OCC); catalysed by aryldialkylphosphatase (EC 3.1.8.1); rule bt0102: Aromatic thiophosphate to Hydroxyaromatic derivative + Thiophosphate derivative; reference: Munnecke DM, Hsieh DP. Appl Environ Microbiol (1976) 31(1): 63-9.
6. p-Aminophenol (Nc1ccc(O)cc1) + H2O => p-Benzoquinone (O=C1C=CC(=O)C=C1) + 2H+ + 2e- + NH3; catalysed by 4-aminophenol dehydrogenase (EC 1.4.-.-); via [4-benzoquinone monoimine]; rule bt0105: 4-Aminophenol derivative to 4-Benzoquinone derivative; reference: Zhao JS, Singh A, Huang XD, Ward OP. Appl Environ Microbiol (2000) 66(6): 2336-42.

Text map:
    Parathion                      Parathion                      Parathion
  Mixed culture          Flavobacterium sp. ATCC 27551          Mixed culture
        |                  Brevundimonas diminuta MG                  |
        |                              |                              |
        | NAD(P)H                      |                              | parathion
        | nitroreductase               |                              | oxidoreductase
        |                              |                              |
        |                              |                              |
        v                              |                              v
  Aminoparathion                       |                          Paraoxon
        |                              |                              |
        | aryldialkyl-                 | aryldialkyl-         +-------| aryldialkyl-
        | phosphatase                  | phosphatase          |       | phosphatase
        +--------------------------+   +--------------------------+   |
        |                          |   |                      |   |   |
        |                          v   v                      |   |   |
        v                         Diethylthio-                |   v   v
  p-Aminophenol <---------+     phosphoric acid               | p-Nitrophenol
        |                 |            |                      |       |
        |                 |            | diethylthio-         |       |
        | 4-amino-     from the        | phosphoric acid      |       |
        | phenol     csab pathway      | oxidoreductase       |       |
        | dehydrogenase                |   +------------------+       |
        |                              |   |                          v
        v                              v   v                        to the
  p-Benzoquinone                      Diethyl-                  4-Nitrophenol
        |                         phosphoric acid                  pathway
        |
        |
        v
      to the
  4-Nitrophenol
     pathway

Pathway: Parathion (an/aerobic) (EAWAG-BBD).